ACL4 (SGD:S000002568)
Organism: Saccharomyces cerevisiae S288C
Type: Gene Ontology causal activity model

Annotated activities:
- ACL4 acts in ribosomal large subunit biogenesis [PMID 25936803, PMID 26447800]
- ACL4 acts in 'de novo' cotranslational protein folding [PMID 19325107]
- ACL4 has protein carrier activity; input RPL4A [PMID 26447800]
- ACL4 has protein folding chaperone; input RPL4A [PMID 25936803]
Other statements:
- ACL4 (located in cytoplasm) [PMID 14562095]
- ACL4 (located in cytoplasm) [PMID 26447800]
- ACL4 (located in nucleus) [PMID 14562095]
- ACL4 (located in nucleus) [PMID 25936803]
- ACL4 (located in nucleus) [PMID 26447800]